# ADP-ribosylation factor-like protein 12
KEGG ortholog K07960
Symbol: ARL12

Functional classification:
KEGG Orthology (KO) > Brite Hierarchies > Protein families: signaling and cellular processes > GTP-binding proteins
GTP-binding proteins > Small (monomeric) G-proteins > Arf/Sar Family > Others

Genes in model organisms:
Homo sapiens (human): ARL5C
Mus musculus (house mouse): Arl5c
Rattus norvegicus (rat): Arl5c
